MNXR195805: reaction in the MetaNetX namespace

Reaction: 4-Methylene-2-oxoglutarate (MNXM1369193) + NH4(+) (MNXM729302) = 4-methyl-L-glutamate(1-) (MNXM37623) + H2O (WATER)
Not balanced or not checked.
Compounds:
- 4-Methylene-2-oxoglutarate (MNXM1369193; chebi:1898), C6H6O5, charge 0, SMILES C=C(CC(=O)C(=O)O)C(=O)O
- NH4(+) (MNXM729302; chebi:28938), H4N, charge 1, SMILES [H][N+]([H])([H])[H]
- 4-methyl-L-glutamate(1-) (MNXM37623; chebi:1893), C6H10NO4, charge -1, SMILES CC(C[C@H]([NH3+])C(=O)[O-])C(=O)[O-]
- H2O (WATER; mnx:WATER), H2O, charge 0, SMILES [H]O[H]

The same reaction in each source database:
- KEGG R05079: 4-Methylene-2-oxoglutarate + Ammonia <=> 4-Methyl-L-glutamate + H2O
